Regulator: INTS4
Type: protein
Organism: Homo sapiens
Identifier: Q96HW7
Protein name: Integrator complex subunit 4

Targets:
INTS4 up-regulates the quantity of DYNC1H1 (indirect). PMID 23904267
INTS4 up-regulates the activity of POLR2A by binding. PMID 16239144
INTS4 is a component of Integrator complex (complex). PMID 26220997